Reaction: 2 L-leucine (MNXM1106761) = Leucyl-leucine (MNXM1371210) + H2O (WATER)
Mass and charge balanced.
Compounds:
- L-leucine (MNXM1106761; chebi:57427), C6H13NO2, charge 0, SMILES CC(C)C[C@H]([NH3+])C(=O)[O-]
- Leucyl-leucine (MNXM1371210; chebi:6418), C12H24N2O3, charge 0, SMILES CC(C)CC(N)C(=O)NC(CC(C)C)C(=O)O
- H2O (WATER; mnx:WATER), H2O, charge 0, SMILES [H]O[H]

The same reaction in each source database:
- BiGG: 2 L-Leucine = H2O H2O + Leucylleucine
- SABIO-RK: H2O + Leu-Leu = 2 L-Leucine
- SABIO-RK: H2O + L-Leucyl-L-leucine = 2 L-Leucine
- VMH: Water + Leucylleucine => 2 L-leucine

Names: Hydrolysis of Leucylleucine in the small intestine for cellular uptake; leucyl aminopeptidase
EC numbers: 3.4.11.1 (leucyl aminopeptidase); 3.4.13
Source identifiers: BiGG LEULEULAPc, SABIO-RK 15466, SABIO-RK 8161, VMH LEULEULAPc
MetaNetX MNXR191131
